Hypoxylone
KEGG compound C10355

Properties:
  Formula: C20H12O5
  Exact mass: 332.0685
  Mol weight: 332.30

Cross-references:
  CAS: 89701-95-1
  PubChem: 12541
  KNApSAcK: C00002830
  NIKKAJI: J2.773.108B
